Automatic matches of the figure's words to Homo sapiens gene names (unchecked): SCAP, ATF6, TRAF2, EIF2A, ATF4, XBP1, CANX, CALR, BCL2, HSPH1, AMFR, VCP, SCEL

Caption: Predicted pathways deregulated during ZIKV infection. The unfolded protein response pathway is shown at (A) 48 hpi and at (B) 72 hpi. The pathway generated using the Ingenuity software package. The color indicates deregulation of that gene in infected as compared to control samples (red = upregulated; green = downregulated; grey = unchanged). White arrows = translocation; black arrows = direct interaction resulting in activation/expression/modification/transcription; dotted lines = indirect interaction.
Paper: MicroRNA and mRNA Dysregulation in Astrocytes Infected with Zika Virus. Robert A. Kozak, et al. Viruses. 2017 Oct;9(10):297. PMC5691648, Figure 6
Pathway figure: Predicted pathways deregulated during ZIKV infection
